EC 3.4.21.4: trypsin (BRENDA) (part 6 of 19)
Reaction: preferential cleavage: Arg-/-, Lys-/-

Substrates and products (continued):
- tosyl-Gly-Pro-Lys-7-amido-4-methylcoumarin + H2O -> ?; Streptomyces griseus [Page 2003]
- tosyl-GPK-p-nitroanilide + H2O -> tosyl-GPK + p-nitroaniline; Homo sapiens, Rattus norvegicus [Knecht 2007]
- tosyl-GPR-p-nitroanilide + H2O -> tosyl-GPR + p-nitroaniline; Homo sapiens, Rattus norvegicus [Knecht 2007]
- trypsin specifically cleaves the peptide bond on the carboxyl side of Lys and Arg residues. It is characterized by a common catalytic mechanism involving the catalytic triad of three essential amino acid residues His57, Asp102, and Ser195 and a substrate determinant residue Asp189; products: (not stated); Pleurogrammus azonus [Kanno 2011a]
- ubiquitin + H2O -> ?; Bos taurus [Kalli 2008]
- VP4 + H2O -> fragments VP8* and VP5* (outer layer protein of rotavirus capsid); Sus scrofa [Benureau 2005]
- Z-Ala-Arg-Arg-7-amido-4-methylcoumarin + H2O -> Z-Ala-Arg-Arg + 7-amino-4-methylcoumarin (low amidolytic activity); Zabrotes subfasciatus [Magalhaes 2007]
- Z-Arg-7-amido-4-methylcoumarin + H2O -> Z-Arg + 7-amino-4-methylcoumarin; Homo sapiens [Paczek 2008]
- Z-Arg-7-amido-4-methylcoumarin + H2O -> Z-Arg + 7-amino-4-methylcoumarin (low amidolytic activity); Zabrotes subfasciatus [Magalhaes 2007]
- Z-Arg-Arg-7-amido-4-methylcoumarin + H2O -> Z-Arg-Arg + 7-amino-4-methylcoumarin (low amidolytic activity); Zabrotes subfasciatus [Magalhaes 2007]
- Z-Gly-Gly-Arg-7-amido-4-methylcoumarin + H2O -> Z-Gly-Gly-Arg + 7-amino-4-methylcoumarin (low amidolytic activity); Zabrotes subfasciatus [Magalhaes 2007]
- Z-Gly-Pro-Arg-7-amido-4-methylcoumarin + H2O -> Z-Gly-Pro-Arg + 7-amino-4-methylcoumarin; Homo sapiens [Wang 2006]
- Z-Gly-Pro-Arg-7-amido-4-methylcoumarin + H2O -> Z-Gly-Pro-Arg + 7-amino-4-methylcoumarin (high amidolytic activity); Zabrotes subfasciatus [Magalhaes 2007]
- Z-Gly-Pro-Arg-p-nitroanilide + H2O -> Z-Gly-Pro-Arg + p-nitroaniline; Homo sapiens [Gombos 2008]
- Z-Phe-Arg-4-methylcoumaryl-7-amide + H2O -> Z-Phe-Arg + 7-amino-4-methylcoumarin (low activity); Lateolabrax japonicus [Cai 2011]
- Z-Phe-Arg-7-amido-4-methylcoumarin + H2O -> Z-Phe-Arg + 7-amino-4-methylcoumarin (high amidolytic activity); Zabrotes subfasciatus [Magalhaes 2007]

Metals and ions:
- Ca2+, Mg2+, K+, and Na+ do not affect the enzyme's proteolytic activity; Sardinella aurita [Ben Khaled 2011]
- no activation by Ca2+; Patiria pectinifera [Kishimura 2002]
- not dependent on Ca2+ for activation or stability; Asterias amurensis, Musca domestica, Diatraea saccharalis [Muhlia-Almazan 2008]
- Ca2+; Homo sapiens, Bos taurus [Fang 2010a, Qi 2010, Guerrero-Beltran 2009, Torbica 2010, Fang 2010b, Prasad 2010]
- Ca2+ (1 mM, 114% of initial activity); Channa argus [Zhou 2012]
- Ca2+ (10 mM Ca2+ have a stabilizing effect); Gadus chalcogrammus [Kishimura 2007]
- Ca2+ (2 mM, stabilizing effect); Sarda sarda [Klomklao 2007]
- Ca2+ (activates at concentrations above 0.4 mM); Euphausia pacifica [Wu 2008]
- Ca2+ (activates, best at 20 mM); Sitophilus zeamais [Silva 2010]
- Ca2+ (activates, plays an important role in trypsin stabilization); Homo sapiens [De 2010]
- Ca2+ (highest activity in presence of 30-50 mM, isoforms A, B, C); Penaeus vannamei [Sainz 2004]
- Ca2+ (required); Streptomyces griseus, Streptomyces omiyaensis, Gadus chalcogrammus, Boreogadus saida [Uesugi 2011, Kanno 2011b]
- Ca2+ (required for thermal stability); Thunnus tonggol [Klomklao 2006a]
- Ca2+ (stabilization of enzyme); Sardinops melanostictus, Pleurogrammus azonus [Kishimura 2006]
- Ca2+ (stabilized in the presence of 2 mM Ca2+); Thunnus albacares [Klomklao 2006b]
- Ca2+ (stabilizes); Gadus macrocephalus, Eleginus gracilis [Fuchise 2009]
- Ca2+ (stabilizes the enzyme); Oncorhynchus masou [Kanno 2009]
- Ca2+ (stabilizes the purified enzyme); Albatrossia pectoralis [Klomklao 2009]
- Ca2+ required, amino acid residues Glu70, Asn72, Glu77, and Glu80 are conserved in the calcium-binding loop; Pleurogrammus azonus [Kanno 2011a]
- Na+ (Na+ activation is interwoven with substrate selectivity in the trypsin scaffold); Streptomyces griseus [Page 2008]
- Ni2+ (trypsin N143H/E151H hydrolyzes the peptide AGPYAHSS exclusively in presence of Ni2+ or Zn2+ with high levels of catalytic efficiency); Rattus norvegicus [Willett 1995]
- Zn2+ (trypsin N143H/E151H hydrolyzes the peptide AGPYAHSS exclusively in presence of Ni2+ or Zn2+ with high levels of catalytic efficiency); Rattus norvegicus [Willett 1995]

Activators (+):
- activity is not enhanced in 0.2 M lactose; Sus scrofa, Bos taurus [Takekawa 2006]
- colonic trypsin activity increases during acute stress; Mus musculus [Demaude 2009]
- increase in catalytic efficiency of the trypsin reaction with decreasing dielectric constant results from the stabilization of electrostatic energy for the formation of an oxyanion hole, and this stabilization is caused by the increase of electrostricted water around the charged tetrahedral transition state. The control of the solvent dielectric constant can stabilize the tetrahedral transition state, and this lowers the activation energy; Bos taurus [Park 2001]
- pancreatic trypsin activity increases linearly with increasing dietary crude protein concentration; Bos taurus [Swanson 2008]
- tryptase expression in human skin is significantly increased at 24 and 48 h postirradiation with ultraviolet, infrared, and heat treatment; Homo sapiens [Kim 2009a]
- alkylbenzene sulfonate (1% v/v, 257% of initial activity); Oreochromis niloticus [Unajak 2012]
- caerulein (trypsinogen activation to trypsin occurs with 10 nM caerulein, trypsinogen is activated to reach a trypsin level of 6 nM following 10 nM caerulein induction for 1 h); Homo sapiens [Chen 2009]
- dithiothreitol (addition of 2 mM dithiothreitol greatly enhances the tryptic activity); Drosophila melanogaster [Pilpel 2008]
- EDTA (increase in activation of pro-matrix metalloproteinase-2); Sus scrofa [Lindstad 2005]
- enterokinase (trypsin is activated with 100 U/l enterokinase); Bos taurus [Swanson 2008]
- enterokinase (trypsinogens (0.0002 mM) are incubated at room temperature with 6-200 ng enterokinase in 0.1 M Tris (pH 8), containing 5 mM CaCl2 and 0.01% bovine serum albumin for 10-60 min); Homo sapiens [Koistinen 2009]
- enteropeptidase (trypsinogen is activated through the cleavage of a peptide Val-Asp-Asp-Asp-Asp-Lys-Ile located on the N-terminus of the protein, the heptapetide is cleaved autocatalytically by its physiological activator, enteropeptidase); Bos taurus [Muhlia-Almazan 2008]
- methyl-alpha-D-galactoside (1.2fold enhancement of activity at 0.2 M); Sus scrofa, Bos taurus [Takekawa 2006]
- methyl-alpha-D-mannoside (1.4fold enhancement of activity at 0.2 M); Sus scrofa, Bos taurus [Takekawa 2006]
- Na+ (wild-type, no activation, engineering of wild-type into a Na+-activated enzyme by replacing residues in the 170, 186, and 220 loops to those of coagulation factor Xa); Streptomyces griseus [Page 2006]

Inhibitors (-):
- 1-(L-trans-epoxysuccinyl-leucylamino)-4-guanidinobutane, N-ethylmaleimide, iodoacetic acid, chymotrypsin, pepstatin A, and EDTA have no inhibitory effect; Gadus chalcogrammus [Kishimura 2007]
- 4-guanidinebenzoate: no inhibition up to 0.2 mM; Bos taurus [Ramjee 2000]
- aspartate (PepA) and cysteine (E64) protease inhibitors as well as the chymotrypsin inhibitor tosyl-L-phenylalanine chloromethylketone have no effect on enzymatic activity of isozyme TryIII; Cancer pagurus [Hehemann 2008]
- design and synthesis of Schiff base metal chelate inhibitors of trypsin, structural basis, overview. The binding mode of the guanidino groups of m-guanidinosalicylidene-L-alaninato(aqua)copper(II) hydrochloride and [N,N'-bis(m-guanidinosalicylidene)ethylenediaminato]copper(II) to Asp189 in the S1 pocket of trypsin is markedly different from of the amidino group of m-amidinosalicylidene-L-alaninato(aqua)copper(II) hydrochloride. The active site residues of trypsin play a crucial role in the binding affinity to the trypsin molecule.; Bos taurus [Iyaguchi 2010]
- determination of serum trypsin inhibitory capacity of plasma in psoriatic patients, which is increased compared to healthy persons; Homo sapiens [Hashemi 2010]
- effective inhibition of the catalytic activity by metal ions observed in trypsin R96H is caused by specific and reversible reorganization of the active site in the enzyme; Rattus norvegicus [McGrath 1993]
- identification of trypsin-3 binding peptides, and molecular modeling of the binding of peptides to isozyme trypsin-3. The degradation rate of peptides by trypsin correlates to their inhibitory efficacy, the most stable peptides being the most effective inhibitors, overview; Homo sapiens [Wu 2010]
- infection of Lutzomyia longipalpis with Leishmania mexicana reduces trypsin-like activity in the sand fly midgut, overview; Lutzomyia longipalpis [SantAnna 2009]
- inhinitory potencies of the different legume trypsin inhibitors, overview; Bos taurus [Wati 2010]
- mesotrypsin exhibits complete resistance against wild-type alpha1-antitrypsin; Homo sapiens [Szepessy 2006]
- naturally occurring trypsin inhibitor SFTI-1 isolated from sunflower seeds and its analogues; Bos taurus [Zablotna 2002]
- no inhibition by DTNB and 2-mercaptoethanol; Sardinella aurita [Ben Khaled 2011]
- no inhibition by E-64, N-ethylmaleimide, iodoacetic acid, pepstatin A, and Nalpha-4-tosyl-L-Phe-chloromethylketone; Albatrossia pectoralis [Klomklao 2009]
- no inhibition by EDTA, E-64, and pepstatin A; Oncorhynchus masou [Kanno 2009]
- no inhibition by N-alpha-tosyl-L-Phe-chloromethyl ketone, E-64, and O-fenantroline; Colossoma macropomum [Marcuschi 2010]
- no inhibition by N-ethylmaleimide; Epinephelus coioides [Liu 2011]
- no inhibition by pepstatin A, 2-mercaptoethanol and EDTA; Sepia officinalis [Balti 2009]
- no or poor inhibition by E-64, N-ethylmaleimide, iodoacetic acid, TPCK, pepstatin A, and EDTA; Eleginus gracilis, Gadus macrocephalus [Fuchise 2009]
- no or poor inhibition by N-tosyl-L-phenylalanine chloromethylketone, EDTA, 2-mercaptoethanol, pepstatin A, iodoacetic acid, and E-64; Lutjanus vitta [Khantaphant 2010]
- no or poor inhibition by pepstatin A, 2-mercaptoethanol, Ca2+, K+, and Na+; Boops boops [Barkia 2009]
- no or poor inhibition by pepstatin A, EDTA, 2-mercaptoethanol, and N-p-tosyl-L-phenylalanine chloromethyl ketone; Mustelus mustelus [Bougatef 2010]
- no or poor inhibition of trypsin A and trypsin B by pepstatin at 0.001 mM, and EDTA and 1,10-phenathroline at 10 mM; Lateolabrax japonicus [Cai 2011]
- not inhibited by 1-(L-trans-epoxysuccinyl-leucylamino)-4-guanidinobutane, N-ethylmaleimide, iodoacetic acid, N-tosyl-L-phenyl-alanine-chloromethyl ketone, and pepstatin; Thunnus albacares [Klomklao 2006b]
- not inhibited by up to 0.05 mM SVIGCWTFSIPPRPCFVK-amide; Homo sapiens [Song 2008]
- not inhibitory: Ca2+ up to 500 mM; Oncorhynchus tshawytscha [Kurtovic 2006]
- not inhibitory: EDTA, tosyl-L-Phe chloromethyl ketone; Sardinops caeruleus [Castillo-Yanez 2005]
- not inhibitory: chymostatin; Daphnia magna [von Elert 2004]
- notinhibited by pepstatin A; Sarda sarda [Klomklao 2007]
- resistant to soybean trypsin inhibitor and aprotinin; Homo sapiens, Rattus norvegicus [Knecht 2007]
- the crude and partially purified extract from Passiflora f. edulis flavicarpa leaves displays inhibitory effect towards trypsin, methyl jasmonate treatment of the leaves increases the inhibitory activity against trypsin; Diatraea saccharalis [Botelho-Junior 2008]
- the enzyme activity is completely stable in presence of detergents, overview. No inhibition by EDTA, 2-nercaptoethanol, pepstatin A, Ca2+, Ba2+, Zn2+, Cu2+, Mg2+, Mn2+, K+, and Na+; Balistes capriscus [Jellouli 2009]
- trypsin 4 is completely resistant to chymotryptic degradation; Homo sapiens [Gombos 2008]
- trypsin activity decreases with age, trypsin activity correlates inversely with cholesterol concentration and plasmin and elastase activity; Homo sapiens [Paczek 2008]
- trypsin is not inhibited by N-(4-aminobutyl)-L-Arg-L-Cys-L-Thr-L-Lys-L-Ser-L-Ile-L-Pro-L-Pro-L-Ile-L-Cys-L-Phe-L-Pro-L-Asp and N-benzylglycine-L-Arg-L-Cys-L-Thr-L-Lys-L-Ser-L-Ile-L-Pro-L-Pro-L-Ile-L-Cys-L-Phe-L-Pro-L-Asp; Bos taurus [Legowska 2009]
- trypsin is not inhibited by N-(4-aminobutyl)-L-Arg-L-Cys-L-Thr-L-Lys-L-Ser-L-Ile-L-Pro-L-Pro-L-Ile-L-Cys-L-Phe-L-Pro-L-Asp and N-benzylglycine-L-Arg-L-Cys-L-Thr-L-Lys-L-Ser-L-Ile-L-Pro-L-Pro-L-Ile-L-Cys-L-Phe-L-Pro-L-Asp, Gly-L-Arg-(2-amino butanoic acid)-L-Thr-Nlys-L-Ser-L-Ile-L-Pro-L-Pro-L-Ile-(2-amino butanoyl)-L-Phe-L-Pro-L-Asp, L-Lys-(2-amino butanoyl)-L-Thr-Nlys-L-Ser-L-Ile-L-Pro-L-Pro-L-Ile-(2-amino butanoyl)-L-Phe-L-Pro-L-Asp, and Nlys-(2-amino butanoyl)-L-Thr-Nlys-L-Ser-L-Ile-L-Pro-L-Pro-L-Ile-(2-amino butanoyl)-L-Phe-L-Pro-L-Asp; Bos taurus [Legowska 2008]
- (2R,4R)-4-phenyl-1-[Nalpha-(7-methoxy-2-naphthalenesulfonyl)-L-arginyl]-2-piperidinecarboxylic acid (competitive, small molecular weight inhibitor without tryptase inhibitor activity); Bos taurus [Hijikata-Okunomiya 2000]
- (4-(6-chloro-naphthalene-2-sulfonyl)-piperazin-1-yl)-(3,4,5-6-tetrahydro[2H-1,4']bipyridinyl-4yl)-methanone; Bos taurus [Rauh 2002]
- 1,10-phenanthroline; Sus scrofa [Jeohn 1995]
- 1-(L-trans-epoxysuccinyl-leucylamino)-4-guanidinobutane (16.9% inhibition at 0.1 mM); Epinephelus coioides [Liu 2011]
- 1-(L-trans-epoxysuccinyl-leucylamino)-4-guanidinobutane (6.09% inhibition at 0.1 mM); Sarda sarda [Klomklao 2007]
- 1-[N2-[(7-methoxynaphthalen-2-yl)sulfonyl]-L-arginyl]-4-phenylpiperidine-2-carboxylic acid (IC50: 0.0003 mM); Bos taurus [Hijikata-Okunomiya 2000]
- 2,7-bis(4-amidinobenzylidene)-cycloheptan-1-one; Rattus norvegicus [Reyda 2003]
- 2,7-bis(4-amidinobenzylidene)cycloheptan-1-one (unspecific strong inhibition); Bos taurus [Rauh 2002]
- 2-mercaptoethanol (0.1 mM, isoenzyme aT-I loses 90% of its activity, isoenzyme aT-II loses 93% of its activity); Engraulis japonicus [Ahsan 2001]
- 3,4-dichloroisocoumarin; Gadus morhua [Stefansson 2010]
- 4-(2-aminoethyl)-benzensulfonylfluoride (isozyme TryIII activity is completely (more than 95%) inhibited by 4-(2-aminoethyl)-benzensulfonylfluoride); Cancer pagurus [Hehemann 2008]
- 4-(amidinophenyl)methanesulfonyl fluoride; Daphnia magna [von Elert 2004]
- 6-amidino-2-naphthol (mixed-type inhibition); Bos taurus [Ramjee 2000]
- [4-(6-chloro-naphthalene-2-sulphonyl)piperazin-1-yl]-(3,4,5,6-tetrahydro-[2H-1,4']bipyridinyl-4-yl)-methanone; Rattus norvegicus [Reyda 2003]
- [Abu(3, 11)]-sun flower trypsin inhibitor-1; Bos taurus [Brzozowski 2008]
- [Arg5]-SFTI-1 (a wild-type SFTI-1 analogue); Bos taurus [Pereira 2009]
- [Lys5]-SFTI-1 (a wild-type SFTI-1 analogue); Bos taurus [Pereira 2009]
- [N,N'-bis(m-amidinosalicylidene)ethylenediaminato]copper(II); Bos taurus [Iyaguchi 2010]
- [N,N'-bis(m-guanidinosalicylidene)ethylenediaminato]copper(II); Bos taurus [Iyaguchi 2010]
- [Phe5]-SFTI-1 (a wild-type SFTI-1 analogue); Bos taurus [Pereira 2009]
- acetonitrile (partial inhibition at 20% acetonitrile, a 5% aqueous acetonitrile solution less likely reduces the activity of the porous polymer monolith-immobilized trypsin); Bos taurus [Krenkova 2009]
- acyclic SFTI (i.e. oSFTI, modified sunflower trypsin inhibitor 1, SFTI-1, generated by Fmoc-based automated synthesis); Bos taurus [Garcia Boy 2009]
- acyclic sun flower trypsin inhibitor-1; Bos taurus [Brzozowski 2008]
- Adenanthera pavonina trypsin inhibitor (i.e. ApTI, isolated and purified from seeds, has only slight retarding effect on larval and pupal developmental and growth of Sitotroga cerealella, overview); Sitotroga cerealella [Macedo 2010]
- Adenanthera pavonina trypsin inhibitor (i.e. ApTI, isolated and purified from seeds, retards larval and pupal developmental and growth of Anagasta kuehniella, a severe pest in flour mills, at 1% with a significant reduction in larval survival and weight, effects of this inhibitor on food consumption, absorption and utilization, as well as the effects of the inhibitor on the midgut proteolytic activity of larvae fed on an artificial diet, overview); Ephestia kuehniella [Macedo 2010]
- Adenanthera pavonina trypsin inhibitor (i.e. ApTI, isolated and purified from seeds, retards larval and pupal developmental and growth of Corcyra cephalonica, overview); Corcyra cephalonica [Macedo 2010]
- Adenanthera pavonina trypsin inhibitor (i.e. ApTI, isolated and purified from seeds, retards larval and pupal developmental and growth of Diatraea saccharalis, overview); Diatraea saccharalis [Macedo 2010]
- Adenanthera pavonina trypsin inhibitor (i.e. ApTI, isolated and purified from seeds, retards larval and pupal developmental and growth of Spodoptera frugiperda, overview); Spodoptera frugiperda [Macedo 2010]
- Adenanthera pavonina trypsin inhibitor (i.e. ApTI, isolated and purified from seeds, retards larval and pupal developmental and growth of larvae of Anticarsia gemmatalis, overview); Anticarsia gemmatalis [Macedo 2010]
- Adunil CEL (0.1% v/v, 47.3% residual activity); Oreochromis niloticus [Unajak 2012]
- alpha-1-antitrypsin (in gestational diabetes mellitus reduction of serum trypsin inhibitory capacity may be due to non-enzymatic glycosylation of alpha-1-antitrypsin or oxidation of methionine in the active site of alpha-1-antitrypsin); Bos taurus [Yaghmaei 2009]
- alpha1-antitrypsin; Homo sapiens [Paczek 2008, Elphick 2008]
- alpha1-antitrypsin Pittsburgh (effective inhibitor, variant of alpha1-antitrypsin containing an Arg residue in place of the P1 Met358 in the reactive-site peptide bond); Homo sapiens [Szepessy 2006]
- antipain (0.01 mM, isoenzyme aT-I loses 96% of its activity, isoenzyme aT-II loses 99% of its activity); Engraulis japonicus [Ahsan 2001]
- antipain (IC50: 0.04 mM); Bos taurus [Hijikata-Okunomiya 2000]

References:
[Jeohn 1995] Jeohn, G.H.; Serizawa, S.; Iwamatsu, A.; Takahashi, K. Isolation and characterization of gastric trypsin from the microsomal fraction of porcine gastric antral mucosa (1995), J. Biol. Chem., 270, 14748-14755.
[McGrath 1993] McGrath, M.E.; Haymore, B.L.; Summers, N.L.; Craik, C.S.; Fletterick, R.J. Structure of an engineered, metal-actuated switch in trypsin (1993), Biochemistry, 32, 1914-1919.
[Willett 1995] Willett, W.S.; Gillmor, S.A.; Perona, J.J.; Flettrick, R.J.; Craik, C.S. Engineered metal regulation of trypsin specificity (1995), Biochemistry, 34, 2172-2180.
[Zablotna 2002] Zablotna, E.; Kazmierczak, K.; Jaskiewicz, A.; Stawikowski, M.; Kupryszewski, G.; Rolka, K. Chemical synthesis and kinetic study of the smallest naturally occurring trypsin inhibitor SFTI-1 isolated from sunflower seeds and its analogues (2002), Biochem. Biophys. Res. Commun., 292, 855-859.
[Page 2003] Page, M.J.; Wong, S.L.; Hewitt, J.; Strynadka, N.C.; MacGillivray, R.T. Engineering the primary substrate specificity of Streptomyces griseus trypsin (2003), Biochemistry, 42, 9060-9066.
[Park 2001] Park, H.; Chi, Y.M. The enhancement of electrostriction caused by lowering the solvent dielectric constant leads to the decrease of activation energy in trypsin catalysis (2001), Biochim. Biophys. Acta, 1568, 53-59.
[Rauh 2002] Rauh, D.; Reyda, S.; Klebe, G.; Stubbs, M.T. Trypsin mutants for structure-based drug design: expression, refolding and crystallisation (2002), Biol. Chem., 383, 1309-1314.
[Kishimura 2002] Kishimura, H.; Hayashi, K. Isolation and characteristics of trypsin from pyloric ceca of the starfish Asterina pectinifera (2002), Comp. Biochem. Physiol. B, 132, 485-490.
[Hijikata-Okunomiya 2000] Hijikata-Okunomiya, A.; Tamao, Y.; Kikumoto, R.; Okamoto, S. Selective inhibition of trypsin by (2R,4R)-4-phenyl-1-[Nalpha-(7-methoxy-2-naphthalenesulfonyl)-L-arginyl]-2-piperidinecarboxylic acid (2000), J. Biol. Chem., 275, 18995-18999.
[Reyda 2003] Reyda, S.; Sohn, C.; Klebe, G.; Rall, K.; Ullmann, D.; Jakubke, H.D.; Stubbs, M.T. Reconstructing the binding site of factor Xa in trypsin reveals ligand-induced structural plasticity (2003), J. Mol. Biol., 325, 963-977.
[Ahsan 2001] Ahsan, M.N.; Watabe, S. Kinetic and structural properties of two isoforms of trypsin isolated from the viscera of Japanese anchovy, Engraulis japonicus (2001), J. Protein Chem., 20, 49-58.
[Ramjee 2000] Ramjee, M.K.; Henderson, I.M.; McLoughlin, S.B.; Padova, A. The kinetic and structural characterization of the reaction of nafamostat with bovine pancreatic trypsin (2000), Thromb. Res., 98, 559-569.
[Page 2006] Page, M.J.; Bleackley, M.R.; Wong, S.; MacGillivray, R.T.; Di Cera, E. Conversion of trypsin into a Na(+)-activated enzyme (2006), Biochemistry, 45, 2987-2993.
[Sainz 2004] Sainz, J.C.; Garcia-Carreno, F.L.; Hernandez-Cortes, P. Penaeus vannamei isotrypsins: purification and characterization (2004), Comp. Biochem. Physiol. B, 138B, 155-162.
[Castillo-Yanez 2005] Castillo-Yanez, F.J.; Pacheco-Aguilar, R.; Garcia-Carreno, F.L.; Navarrete-Del Toro, M.d. Isolation and characterization of trypsin from pyloric caeca of Monterey sardine Sardinops sagax caerulea (2005), Comp. Biochem. Physiol. B, 140B, 91-98.
[Kurtovic 2006] Kurtovic, I.; Marshall, S.N.; Simpson, B.K. Isolation and characterization of a trypsin fraction from the pyloric ceca of chinook salmon (Oncorhynchus tshawytscha) (2006), Comp. Biochem. Physiol. B, 143, 432-440.
[von Elert 2004] von Elert, E.; Agrawal, M.K.; Gebauer, C.; Jaensch, H.; Bauer, U.; Zitt, A. Protease activity in gut of Daphnia magna: evidence for trypsin and chymotrypsin enzymes (2004), Comp. Biochem. Physiol. B Biochem. Mol. Biol., 137, 287-296.
[Kishimura 2006] Kishimura, H.; Hayashi, K.; Miyashita, Y.; Nonami, Y. Characteristics of trypsins from the viscera of true sardine (Sardinops melanostictus) and the pyloric ceca of arabesque greenling (Pleuroprammus azonus) (2006), Food Chem., 97, 65-70.
[Klomklao 2006a] Klomklao, S.; Benjakul, S.; Visessanguan, W.; Kishimura, H.; Simpson, B.K. Purification and characterization of trypsin from the spleen of Tongol tuna (Thunnus tonggol) (2006), J. Agric. Food Chem., 54, 5617-5622.
[Benureau 2005] Benureau, Y.; Huet, J.C.; Charpilienne, A.; Poncet, D.; Cohen, J. Trypsin is associated with the rotavirus capsid and is activated by solubilization of outer capsid proteins (2005), J. Gen. Virol., 86, 3143-3151.
[Lindstad 2005] Lindstad, R.I.; Sylte, I.; Mikalsen, S.O.; Seglen, P.O.; Berg, E.; Winberg, J.O. Pancreatic trypsin activates human promatrix metalloproteinase-2 (2005), J. Mol. Biol., 350, 682-698.
[Magalhaes 2007] Magalhaes, C.P.; Fragoso, R.R.; Souza, D.S.; Barbosa, A.E.; Silva, C.P.; Finardi-Filho, F.; da Silva, M.C.; Rocha, T.L.; Franco, O.L.; Grossi-de-Sa, M.F. Molecular and structural characterization of a trypsin highly expressed in larval stage of Zabrotes subfasciatus (2007), Arch. Insect Biochem. Physiol., 66, 169-182.
[Gombos 2008] Gombos, L.; Kardos, J.; Patthy, A.; Medveczky, P.; Szilagyi, L.; Malnasi-Csizmadia, A.; Graf, L. Probing conformational plasticity of the activation domain of trypsin: the role of glycine hinges (2008), Biochemistry, 47, 1675-1684.
[Wu 2008] Wu, Z.; Jiang, G.; Xiang, P.; Yang, D.; Wang, N. Purification and characterization of trypsin-like enzymes from North Pacific krill (Euphausia pacifica) (2008), Biotechnol. Lett., 30, 67-72.
[Klomklao 2006b] Klomklao, S.; Benjakul, S.; Visessanguan, W.; Kishimura, H.; Simpson, B.K.; Saeki, H. Trypsins from yellowfin tuna (Thunnus albacores) spleen: purification and characterization (2006), Comp. Biochem. Physiol. B Biochem. Mol. Biol., 144, 47-56.
[Szepessy 2006] Szepessy, E.; Sahin-Toth, M. Human mesotrypsin exhibits restricted S1 subsite specificity with a strong preference for small polar side chains (2006), FEBS J., 273, 2942-2954.
[Kishimura 2007] Kishimura, H.; Klomklao, S.; Benjakul, S.; Chun, B. Characteristics of trypsin from the pyloric ceca of walleye pollock (Theragra chalcogramma) (2007), Food Chem., 106, 194-199.
[Klomklao 2007] Klomklao, S.; Benjakul, S.; Visessanguan, W.; Kishimura, H.; Simpson, B.K. 29 kDa trypsin from the pyloric ceca of Atlantic bonito (Sarda sarda): recovery and characterization (2007), J. Agric. Food Chem., 55, 4548-4553.
[Takekawa 2006] Takekawa, H.; Ina, C.; Sato, R.; Toma, K.; Ogawa, H. Novel carbohydrate-binding activity of pancreatic trypsins to N-linked glycans of glycoproteins (2006), J. Biol. Chem., 281, 8528-8538.
[Knecht 2007] Knecht, W.; Cottrell, G.S.; Amadesi, S.; Mohlin, J.; Skaregaerde, A.; Gedda, K.; Peterson, A.; Chapman, K.; Hollenberg, M.D.; Vergnolle, N.; Bunnett, N.W. Trypsin IV or mesotrypsin and p23 cleave protease-activated receptors 1 and 2 to induce inflammation and hyperalgesia (2007), J. Biol. Chem., 282, 26089-26100.
[Wang 2006] Wang, Y.; Luo, W.; Wartmann, T.; Halangk, W.; Sahin-Toth, M.; Reiser, G. Mesotrypsin, a brain trypsin, activates selectively proteinase-activated receptor-1, but not proteinase-activated receptor-2, in rat astrocytes (2006), J. Neurochem., 99, 759-769.
[Legowska 2009] Legowska, A.; Debowski, D.; Lesner, A.; Wysocka, M.; Rolka, K. Introduction of non-natural amino acid residues into the substrate-specific P(1) position of trypsin inhibitor SFTI-1 yields potent chymotrypsin and cathepsin G inhibitors (2009), Bioorg. Med. Chem., 17, 3302-3307.
[Paczek 2008] Paczek, L.; Michalska, W.; Bartlomiejczyk, I. Trypsin, elastase, plasmin and MMP-9 activity in the serum during the human ageing process (2008), Age Ageing, 37, 318-323.
[Elphick 2008] Elphick, D.; Liddell, S.; Mahida, Y.R. Impaired luminal processing of human defensin-5 in Crohns disease: persistence in a complex with chymotrypsinogen and trypsin (2008), Am. J. Pathol., 172, 702-713.
[Krenkova 2009] Krenkova, J.; Lacher, N.A.; Svec, F. Highly efficient enzyme reactors containing trypsin and endoproteinase LysC immobilized on porous polymer monolith coupled to MS suitable for analysis of antibodies (2009), Anal. Chem., 81, 2004-2012.
[Hehemann 2008] Hehemann, J.H.; Redecke, L.; Murugaiyan, J.; von Bergen, M.; Betzel, C.; Saborowski, R. Autoproteolytic stability of a trypsin from the marine crab Cancer pagurus (2008), Biochem. Biophys. Res. Commun., 370, 566-571.
[Song 2008] Song, G.; Zhou, M.; Chen, W.; Chen, T.; Walker, B.; Shaw, C. HV-BBI--a novel amphibian skin Bowman-Birk-like trypsin inhibitor (2008), Biochem. Biophys. Res. Commun., 372, 191-196.
[Chen 2009] Chen, N.; Zou, J.; Wang, S.; Ye, Y.; Huang, Y.; Gadda, G.; Yang, J.J. Designing protease sensors for real-time imaging of trypsin activation in pancreatic cancer cells (2009), Biochemistry, 48, 3519-3526.
[Legowska 2008] Legowska, A.; Bulak, E.; Wysocka, M.; Jaskiewicz, A.; Lesner, A.; Debowski, D.; Rolka, K. Peptomeric analogues of trypsin inhibitor SFTI-1 isolated from sunflower seeds (2008), Bioorg. Med. Chem., 16, 5644-5652.
[Kim 2009a] Kim, M.S.; Kim, Y.K.; Lee, D.H.; Seo, J.E.; Cho, K.H.; Eun, H.C.; Chung, J.H. Acute exposure of human skin to ultraviolet or infrared radiation or heat stimuli increases mast cell numbers and tryptase expression in human skin in vivo (2009), Br. J. Dermatol., 160, 393-402.
[Yaghmaei 2009] Yaghmaei, M.; Hashemi, M.; Shikhzadeh, A.; Mokhtari, M.; Niazi, A.; Ghavami, S. Serum trypsin inhibitory capacity in normal pregnancy and gestational diabetes mellitus (2009), Diabetes Res. Clin. Pract., 84, 201-204.
[Pilpel 2008] Pilpel, N.; Nezer, I.; Applebaum, S.W.; Heifetz, Y. Mating-increases trypsin in female Drosophila hemolymph (2008), Insect Biochem. Mol. Biol., 38, 320-330.
[Botelho-Junior 2008] Botelho-Junior, S.; Siqueira-Junior, C.L.; Jardim, B.C.; Machado, O.L.; Neves-Ferreira, A.G.; Perales, J.; Jacinto, T. Trypsin inhibitors in passion fruit (Passiflora f. edulis flavicarpa) leaves: accumulation in response to methyl jasmonate, mechanical wounding, and herbivory (2008), J. Agric. Food Chem., 56, 9404-9409.
[Swanson 2008] Swanson, K.C.; Kelly, N.; Salim, H.; Wang, Y.J.; Holligan, S.; Fan, M.Z.; McBride, B.W. Pancreatic mass, cellularity, and alpha-amylase and trypsin activity in feedlot steers fed diets differing in crude protein concentration (2008), J. Anim. Sci., 86, 909-915.
[Muhlia-Almazan 2008] Muhlia-Almazan, A.; Sanchez-Paz, A.; Garcia-Carreno, F.L. Invertebrate trypsins: a review (2008), J. Comp. Physiol. B, 178, 655-672.
[Page 2008] Page, M.J.; Carrell, C.J.; Di Cera, E. Engineering protein allostery: 1.05 A resolution structure and enzymatic properties of a Na+-activated trypsin (2008), J. Mol. Biol., 378, 666-672.
[Brzozowski 2008] Brzozowski, K.; Majewski, R.; Jaskiewicz, A.; Legowska, A.; Klaudel, L.; Rodziewicz-Motowidlo, S.; Rolka, K. Conformational studies of [Abu(3, 11)]-SFTI-1, an analogue of the trypsin inhibitor isolated from sunflower seeds (2008), J. Pept. Sci., 14, 911-916.
[Kalli 2008] Kalli, A.; Hakansson, K. Comparison of the electron capture dissociation fragmentation behavior of doubly and triply protonated peptides from trypsin, Glu-C, and chymotrypsin digestion (2008), J. Proteome Res., 7, 2834-2844.
[Demaude 2009] Demaude, J.; Leveque, M.; Chaumaz, G.; Eutamene, H.; Fioramonti, J.; Bueno, L.; Ferrier, L. Acute stress increases colonic paracellular permeability in mice through a mast cell-independent mechanism: Involvement of pancreatic trypsin (2009), Life Sci., 84, 847-852.
[Koistinen 2009] Koistinen, H.; Koistinen, R.; Zhang, W.M.; Valmu, L.; Stenman, U.H. Nexin-1 inhibits the activity of human brain trypsin (2009), Neuroscience, 160, 97-102.
[Macedo 2010] Macedo, M.L.; Durigan, R.A.; da Silva, D.S.; Marangoni, S.; Freire, M.G.; Parra, J.R. Adenanthera pavonina trypsin inhibitor retard growth of Anagasta kuehniella (Lepidoptera: Pyralidae) (2010), Arch. Insect Biochem. Physiol., 73, 213-231.
[Marcuschi 2010] Marcuschi, M.; Esposito, T.S.; Machado, M.F.; Hirata, I.Y.; Machado, M.F.; Silva, M.V.; Carvalho, L.B.; Oliveira, V.; Bezerra, R.S. Purification, characterization and substrate specificity of a trypsin from the Amazonian fish tambaqui (Colossoma macropomum) (2010), Biochem. Biophys. Res. Commun., 396, 667-673.
[Fang 2010a] Fang, E.F.; Wong, J.H.; Bah, C.S.; Lin, P.; Tsao, S.W.; Ng, T.B. Bauhinia variegata var. variegata trypsin inhibitor: from isolation to potential medicinal applications (2010), Biochem. Biophys. Res. Commun., 396, 806-811.
[Wu 2010] Wu, P.; Weisell, J.; Pakkala, M.; Peraekylae, M.; Zhu, L.; Koistinen, R.; Koivunen, E.; Stenman, U.H.; Naervaenen, A.; Koistinen, H. Identification of novel peptide inhibitors for human trypsins (2010), Biol. Chem., 391, 283-293.
[Iyaguchi 2010] Iyaguchi, D.; Kawano, S.; Takada, K.; Toyota, E. Structural basis for the design of novel Schiff base metal chelate inhibitors of trypsin (2010), Bioorg. Med. Chem., 18, 2076-2080.
[Silva 2010] Silva, L.B.; Reis, A.P.; Pereira, E.J.; Oliveira, M.G.; Guedes, R.N. Partial purification and characterization of trypsin-like proteinases from insecticide-resistant and -susceptible strains of the maize weevil, Sitophilus zeamais (2010), Comp. Biochem. Physiol. B, 155, 12-19.
[Stefansson 2010] Stefansson, B.; Helgadottir, L.; Olafsdottir, S.; Gudmundsdottir, A.; Bjarnason, J.B. Characterization of cold-adapted Atlantic cod (Gadus morhua) trypsin I--kinetic parameters, autolysis and thermal stability (2010), Comp. Biochem. Physiol. B, 155, 186-194.
[Qi 2010] Qi, R.F.; Liu, Z.X.; Xu, S.Q.; Zhang, L.; Shao, X.X.; Chi, C.W. Small peptides derived from the Lys active fragment of the mung bean trypsin inhibitor are fully active against trypsin (2010), FEBS J., 277, 224-232.
[Kanno 2009] Kanno, G.; Yamaguchi, T.; Kishimura, H.; Yamaha, E.; Saeki, H. Purification and characteristics of trypsin from masu salmon (Oncorhynchus masou) cultured in fresh-water (2009), Fish Physiol. Biochem., 36, 637-645.
[Barkia 2009] Barkia, A.; Bougatef, A.; Nasri, R.; Fetoui, E.; Balti, R.; Nasri, M. Trypsin from the viscera of Bogue (Boops boops): isolation and characterisation (2009), Fish Physiol. Biochem., 36, 893-902.
[Balti 2009] Balti, R.; Barkia, A.; Bougatef, A.; Ktari, N.; Nasri, M. A heat-stable trypsin from the hepatopancreas of the cuttlefish (Sepia officinalis): Purification and characterisation (2009), Food Chem., 113, 146-154.
[Fuchise 2009] Fuchise, T.; Kishimura, H.; Sekizaki, H.; Nonami, Y.; Kanno, G.; Klomklao, S.; Benjakul, S.; Chun, B. Purification and characteristics of trypsins from cold-zone fish, Pacific cod (Gadus macrocephalus) and saffron cod (Eleginus gracilis) (2009), Food Chem., 116, 611-616.
[Jellouli 2009] Jellouli, K.; Bougatef, A.; Daassi, D.; Balti, R.; Barkia, A.; Nasri, M. New alkaline trypsin from the intestine of Grey triggerfish (Balistes capriscus) with high activity at low temperature: purification and characterisation (2009), Food Chem., 116, 644-650.
[Guerrero-Beltran 2009] Guerrero-Beltran, J.; Estrada-Giron, Y.; Swanson, B.; Barbosa-Canovas, G. Pressure and temperature combination for inactivation of soymilk trypsin inhibitors (2009), Food Chem., 116, 676-679.
[Khantaphant 2010] Khantaphant, S.; Benjakul, S. Purification and characterization of trypsin from the pyloric caeca of brownstripe red snapper (Lutjanus vitta) (2010), Food Chem., 120, 658-664.
[Klomklao 2009] Klomklao, S.; Kishimura, H.; Benjakul, S. Trypsin from the pyloric ceca of pectoral rattail (Coryphaenoides pectoralis): purification and characterization (2009), J. Agric. Food Chem., 57, 7097-7103.
[Bougatef 2010] Bougatef, A.; Balti, R.; Nasri, R.; Jellouli, K.; Souissi, N.; Nasri, M. Biochemical properties of anionic trypsin acting at high concentration of NaCl purified from the intestine of a carnivorous fish: smooth hound (Mustelus mustelus) (2010), J. Agric. Food Chem., 58, 5763-5769.
[Torbica 2010] Torbica, A.M.; Z?ivancev, D.R.; Nikolic, Z.T.; Dordevic, V.B.; Nikolovski, B.G. Advantages of the lab-on-a-chip method in the determination of the Kunitz trypsin inhibitor in soybean varieties (2010), J. Agric. Food Chem., 58, 7980-7985.
[Fang 2010b] Fang, E.F.; Wong, J.H.; Ng, T.B. Thermostable Kunitz trypsin inhibitor with cytokine inducing, antitumor and HIV-1 reverse transcriptase inhibitory activities from Korean large black soybeans (2010), J. Biosci. Bioeng., 109, 211-217.
[Pereira 2009] Pereira, H.J.; Salgado, M.C.; Oliveira, E.B. Immobilized analogues of sunflower trypsin inhibitor-1 constitute a versatile group of affinity sorbents for selective isolation of serine proteases (2009), J. Chromatogr. B, 877, 2039-2044.
[Hashemi 2010] Hashemi, M.; Mehrabifar, H.; Daliri, M.; Ghavami, S. Adenosine deaminase activity, trypsin inhibitory capacity and total antioxidant capacity in psoriasis (2010), J. Eur. Acad. Dermatol. Venereol., 24, 329-334.
[Wati 2010] Wati, R.K.; Theppakorn, T.; Benjakul, S.; Rawdkuen, S. Trypsin inhibitor from 3 legume seeds: fractionation and proteolytic inhibition study (2010), J. Food Sci., 75, C223-C228.
[Garcia Boy 2009] Garcia Boy, R.; Mier, W.; Nothelfer, E.M.; Altmann, A.; Eisenhut, M.; Kolmar, H.; Tomaszowski, M.; Kraemer, S.; Haberkorn, U. Sunflower trypsin inhibitor 1 derivatives as molecular scaffolds for the development of novel peptidic radiopharmaceuticals (2009), Mol. Imaging Biol., 12, 377-385.
[SantAnna 2009] SantAnna, M.; Diaz-Albiter, H.; Mubaraki, M.; Dillon, R.; Bates, P. Inhibition of trypsin expression in Lutzomyia longipalpis using RNAi enhances the survival of Leishmania (2009), Parasit. Vectors, 2, 62.
[Prasad 2010] Prasad, E.R.; Dutta-Gupta, A.; Padmasree, K. Purification and characterization of a Bowman-Birk proteinase inhibitor from the seeds of black gram (Vigna mungo) (2010), Phytochemistry, 71, 363-372.
[Uesugi 2011] Uesugi, Y.; Usuki, H.; Arima, J.; Iwabuchi, M.; Hatanaka, T. Molecular dissection of Streptomyces trypsin on substrate recognition (2011), Biochim. Biophys. Acta, 1814, 1295-1304.
[Cai 2011] Cai, Q.F.; Jiang, Y.K.; Zhou, L.G.; Sun, L.C.; Liu, G.M.; Osatomi, K.; Cao, M.J. Biochemical characterization of trypsins from the hepatopancreas of Japanese sea bass (Lateolabrax japonicus) (2011), Comp. Biochem. Physiol. B, 159, 183-189.
[Kanno 2011a] Kanno, G.; Kishimura, H.; Ando, S.; Klomklao, S.; Nalinanon, S.; Benjakul, S.; Chun, B.; Saeki, H. Structural properties of trypsin from cold-adapted fish, arabesque greenling (Pleurogrammus azonus) (2011), Eur. Food Res. Technol., 232, 381-388.
[Kanno 2011b] Kanno, G.; Kishimura, H.; Yamamoto, J.; Ando, S.; Shimizu, T.; Benjakul, S.; Klomklao, S.; Nalinanon, S.; Chun, B.; Saeki, H. Cold-adapted structural properties of trypsins from walleye pollock (Theragra chalcogramma) and Arctic cod (Boreogadus saida) (2011), Eur. Food Res. Technol., 233, 963-972.
[Ben Khaled 2011] Ben Khaled, H.; Jellouli, K.; Souissi, N.; Ghorbel, S.; Barkia, A.; Nasri, M. Purification and characterization of three trypsin isoforms from viscera of sardinelle (Sardinella aurita) (2011), Fish Physiol. Biochem., 37, 123-133.
[Liu 2011] Liu, C.H.; Shiu, Y.L.; Hsu, J.L. Purification and characterization of trypsin from the pyloric ceca of orange-spotted grouper, Epinephelus coioides (2011), Fish Physiol. Biochem., 38, 837-848.
[De 2010] De, D.; Chakraborty, P.D.; Bhattacharyya, D. Regulation of trypsin activity by peptide fraction of an aqueous extract of human placenta used as wound healer (2010), J. Cell. Physiol., 226, 2033-2040.
[Zhou 2012] Zhou, L.; Ruan, M.; Cai, Q.; Liu, G.; Sun, L.; Su, W.; Cao, M. Purification, characterization and cDNA cloning of a trypsin from the hepatopancreas of snakehead (Channa argus) (2012), Comp. Biochem. Physiol. B, 161, 247-254.
[Unajak 2012] Unajak, S.; Meesawat, P.; Paemanee, A.; Areechon, N.; Engkagul, A.; Kovitvadhi, U.; Kovitvadhi, S.; Rungruangsak-Torrissen, K.; Choowongkomon, K. Characterisation of thermostable trypsin and determination of trypsin isozymes from intestine of Nile tilapia (Oreochromis niloticus L.) (2012), Food Chem., 134, 1533-1541.